MNXR130930: peptidyl-dipeptidase A

Reaction: angiotensin I (MNXM10710) + H2O (WATER) = angiotensin II (MNXM3036)
Not balanced or not checked.
EC numbers: 3.4.15.1 (peptidyl-dipeptidase A)

The same reaction in each source database:
- SABIO-RK 11935: H2O + Angiotensin I = Angiotensin II
